ca8 (ZFIN:ZDB-GENE-050417-26)
Organism: Danio rerio
Type: Gene Ontology causal activity model

Annotated activities:
- ca8 acts causally upstream of or within swimming behavior [mutant phenotype: PMID 23087022]
- ca8 acts causally upstream of or within chordate embryonic development [mutant phenotype: PMID 23087022]
- ca8 acts causally upstream of or within cerebellum development [mutant phenotype: PMID 23087022]
- ca8 acts causally upstream of or within locomotory behavior [mutant phenotype: PMID 24794067]
Other statements:
- ca8 has no recorded location [no data found: GO_REF:0000015]